# GTP diphosphohydrolase (diphosphate-forming)
KEGG reaction R00426
Also called: Guanosine 5'-triphosphate pyrophosphohydrolase

[Equation]
GTP + H2O <=> GMP + Diphosphate

[Compounds]
- H2O (C00001, H2O)
- Diphosphate (C00013, H4P2O7)
- GTP (C00044, C10H16N5O14P3)
- GMP (C00144, C10H14N5O8P)

[Substrate-product pairs]
- GTP / GMP (RC00002)

[Pathways]
- Purine metabolism (map00230)
- Metabolic pathways (map01100)
- Nucleotide metabolism (map01232)

[Enzymes]
- 3.6.1.20 5'-acylphosphoadenosine hydrolase (EC 3.6.1.9)
- ATP diphosphatase (EC 3.6.1.8)
- (EC 3.6.1.-)

[Orthologs]
- ectonucleotide pyrophosphatase/phosphodiesterase family member 1/3 (ENPP1_3, CD203, K01513): human ENPP1, ENPP3; Arabidopsis AT4G29680
- nucleoside triphosphate diphosphatase (mazG, K04765): E. coli mazG

[Cross-references]
- RHEA: 29394
